Possible Homo sapiens genes, matched automatically to the figure's text: STAT3, STAT6, XBP1

Caption: IRE1ɑ-XBP1 is one of the arms of UPR that polarizes tumor-infiltrating myeloid cells into highly immunosuppressive populations. Over activation of IRE1ɑ-XBP1 pathway by the byproduct adduct 4-hydroxy-trans-2-nonenal (4-HNE) in the tumor microenvironment (TME) shifts tumor-infiltrating dendritic cells towards a tolerogenic phenotype that promotes cancer cell growth. IRE1ɑ-XBP1 activation upregulates lectin-type oxidized LDL receptor-1 (LOX-1) that converts high density anti-tumor neutrophils to low density immunosuppressive polymorphonuclear myeloid cells (PMN-MDSCs). IL-4 and IL-6 signals synergize with IRE1ɑ-XBP1 to enhance the ability of tumor-associated macrophages to secret Cathepsin proteases, which facilitate cancer cell invasion and metastasis
Paper: Unfolding anti-tumor immunity: ER stress responses sculpt tolerogenic myeloid cells in cancer. Juan R. Cubillos-Ruiz, et al. J Immunother Cancer. 2017;5:5. PMC5240216, F3
Pathway figure: IRE1ɑ-XBP1 is one of the arms of UPR that polarizes tumor-infiltrating myeloid cells into highly immunosuppressive populations
